Curated chemical-gene interactions, Comparative Toxicogenomics Database
Organism: Homo sapiens

The compound results in increased expression of mRNA:
- FOS, JUN (PMID 11774303)

The compound binds to protein:
- ARG1 (PMID 18802628)

Compound: Epoxy Compounds (MeSH D004852)
